ARL17A (Homo sapiens): relations recorded in Comparative Toxicogenomics Database
Gene-to-gene relations here were derived automatically, often by joining two papers through a shared chemical. They need not mean that one gene acts on the other.

ARL17A has its expression controlled by INS [PMID 28628672].
ARL17A is affected by 3-isobutyl-1-methyl-7H-xanthine [PMID 28628672]; 4,4'-sulfonyldiphenol [PMID 28628672]; Arsenic [PMID 25304211]; CGP 52608 [PMID 28238834]; Lactic Acid [PMID 30851411]; acrylamide [PMID 32763439]; benzo[a]pyrene [PMID 19152381]; bisphenol A [PMID 28628672]; copper(II) sulfate [PMID 19549813]; dexamethasone [PMID 28628672]; doxorubicin [PMID 29803840]; indometacin [PMID 28628672]; silicon dioxide [PMID 25895662]; temozolomide [PMID 31758290]; valproic acid [PMID 23179753].
ARL17A is in a complex with RORA.